Coenzyme A biosynthesis in Pyrobaculum neutrophilum (strain DSM 2338 / JCM 9278 / NBRC 100436 / V24Sta) (Thermoproteus neutrophilus)

Class: Cofactor biosynthesis

Member: GTP-dependent dephospho-CoA kinase, gene Tneu_1532, UniProt B1Y9M7, EC 2.7.1.237
  3'-dephospho-CoA + GTP = GDP + CoA + H(+) [RHEA:61156]
  Function: Catalyzes the GTP-dependent phosphorylation of the 3'-hydroxyl group of dephosphocoenzyme A to form coenzyme A (CoA).
  Evidence for the pathway: by sequence model
Member: 3-methyl-2-oxobutanoate hydroxymethyltransferase, gene panB (Tneu_0314), UniProt B1YBD4, EC 2.1.2.11
  (6R)-5,10-methylene-5,6,7,8-tetrahydrofolate + 3-methyl-2-oxobutanoate + H2O = 2-dehydropantoate + (6S)-5,6,7,8-tetrahydrofolate [RHEA:11824]
  Cofactors: Mg(2+)
  Location: Cytoplasm
  Function: Catalyzes the reversible reaction in which hydroxymethyl group from 5,10-methylenetetrahydrofolate is transferred onto alpha-ketoisovalerate to form ketopantoate.
  Evidence for the pathway: by sequence model
